MNXR168962: Kdo2-lipid A phosphoethanolamine 7''-transferase

Reaction: alpha-Kdo-(2->4)-alpha-Kdo-(2->6)-lipid IVA (E. coli) + a 1,2-diacyl-sn-glycero-3-phosphoethanolamine = a 1,2-diacyl-sn-glycerol + 7-O-[2-aminoethoxy(hydroxy)phosphoryl]-alpha-Kdo-(2->4)-alpha-Kdo-(2->6)-lipid IVA (E. coli)
Mass and charge balanced.
Compounds:
- alpha-Kdo-(2->4)-alpha-Kdo-(2->6)-lipid IVA (E. coli) (MNXM1104740; chebi:60365), C84H148N2O37P2, charge -6, SMILES CCCCCCCCCCC[C@@H](O)CC(=O)N[C@H]1[C@H](OC[C@H]2O[C@H](OP(=O)([O-])[O-])[C@H](NC(=O)C[C@H](O)CCCCCCCCCCC)[C@@H](OC(=O)C[C@H](O)CCCCCCCCCCC)[C@@H]2O)O[C@H](CO[C@]2(C(=O)[O-])C[C@@H](O[C@]3(C(=O)[O-])C[C@@H](O)[C@@H](O)[C@@H]([C@H](O)CO)O3)[C@@H](O)[C@@H]([C@H](O)CO)O2)[C@@H](OP(=O)([O-])[O-])[C@@H]1OC(=O)C[C@H](O)CCCCCCCCCCC
- a 1,2-diacyl-sn-glycero-3-phosphoethanolamine (MNXM1108118; chebi:64612), C7H12NO8P*2, charge 0, SMILES [*]C(=O)OC[C@H](COP(=O)([O-])OCC[NH3+])OC([*])=O
- a 1,2-diacyl-sn-glycerol (MNXM1108364; chebi:17815), C5H6O5*2, charge 0, SMILES [*]C(=O)OC[C@H](CO)OC([*])=O
- 7-O-[2-aminoethoxy(hydroxy)phosphoryl]-alpha-Kdo-(2->4)-alpha-Kdo-(2->6)-lipid IVA (E. coli) (MNXM20438; chebi:87107), C86H154N3O40P3, charge -6, SMILES CCCCCCCCCCC[C@@H](O)CC(=O)N[C@H]1[C@H](OC[C@H]2O[C@H](OP(=O)([O-])[O-])[C@H](NC(=O)C[C@H](O)CCCCCCCCCCC)[C@@H](OC(=O)C[C@H](O)CCCCCCCCCCC)[C@@H]2O)O[C@H](CO[C@]2(C(=O)[O-])C[C@@H](O[C@]3(C(=O)[O-])C[C@@H](O)[C@@H](O)[C@@H]([C@@H](CO)OP(=O)([O-])OCC[NH3+])O3)[C@@H](O)[C@@H]([C@H](O)CO)O2)[C@@H](OP(=O)([O-])[O-])[C@@H]1OC(=O)C[C@H](O)CCCCCCCCCCC
EC numbers: 2.7.8.42 (Kdo2-lipid A phosphoethanolamine 7''-transferase)

The same reaction in each source database:
- Rhea 46908: alpha-Kdo-(2->4)-alpha-Kdo-(2->6)-lipid IVA (E. coli) + a 1,2-diacyl-sn-glycero-3-phosphoethanolamine = 7-O-[2-aminoethoxy(hydroxy)phosphoryl]-alpha-Kdo-(2->4)-alpha-Kdo-(2->6)-lipid IVA (E. coli) + a 1,2-diacyl-sn-glycerol
